# ZBTB47
Organism: Homo sapiens
Identifier: Q9UFB7
Protein name: Zinc finger and BTB domain-containing protein 47

Regulation collected from pathway and interaction resources:
1. Binding partners, no direction known: CBFA2T3 [HINT, SPIKE; PMID 20116376]

Intercellular roles and location: intracellular